Organism: Homo sapiens
Source: Phospho.ELM

Substrates and sites (1):
- P02810: S24 SSAQDLDEDVSQEDVPLVISD; PMID 10684652

Kinase or kinase group: MAP4K2 (mitogen-activated protein kinase kinase kinase kinase 2)
